Reaction: O-eicosanoyl-(R)-carnitine (MNXM1364041) [side 1] = O-eicosanoyl-(R)-carnitine (MNXM1364041) [side 2]
Mass and charge balanced. Transport between compartments.
Compounds:
- O-eicosanoyl-(R)-carnitine (MNXM1364041; chebi:84645), C27H53NO4, charge 0, SMILES CCCCCCCCCCCCCCCCCCCC(=O)O[C@H](CC(=O)[O-])C[N+](C)(C)C

The same reaction in each source database:
- BiGG: Arachidyl carnitine [mitochondrion] = Arachidyl carnitine [cytosol]
- VMH: arachidyl carnitine [cytosol] => arachidyl carnitine [mitochondrion]

Names: Transport into the mitochondria (carnitine)

Source identifiers: BiGG ARACHCRNt, VMH ARACHCRNt
MetaNetX MNXR95916
